# LndYR regulon

Organism: Nakamurella multipartita DSM 44233
Source: RegPrecise 3
Regulator type: Transcription factor
Size: 4 genes in 2 operons
Method: comparative genomics reconstruction; positions are relative to the first gene's start codon

Regulated operons:
- lndYR-lndWA. Site: GGTACACTAGTTAACTAGTCTTCT at -27 (score 5.4). Genes: lndYR (Namu_3575): Transcriptional regulator of landomycin production, GntR family; lndWA (Namu_3574): Landomycin ABC transporter, ATP-binding protein.
- lndYR-lndWA. Site: ATTGCACTAGTTGAGTAGTGTAAT at -28 (score 6). Genes: lndYR (Namu_2305): Transcriptional regulator of landomycin production, GntR family; lndWA (Namu_2306): Landomycin ABC transporter, ATP-binding protein.

Biological process: Antibiotic resistance
Regulator family: GntR/Others
Regulator locus tag: Namu_3575, Namu_2305
Regulog: LndYR - Frankineae/Propionibacterineae/Pseudonocardiaceae
